Relations of Homo sapiens CASC9 in Comparative Toxicogenomics Database, through Pathway Commons
Pathway Commons computed the links between genes from records about chemicals. Many just mean that two genes share a chemical or a treatment in the cited papers.

CASC9 changes the state of AKT1 [PMID 35238236]; MTOR [PMID 35238236].
CASC9 controls expression of HMOX1 [PMID 35913601]; NFE2L2 [PMID 35913601]; NQO1 [PMID 35913601]; PCNA [PMID 35238236]; PTEN [PMID 35238236].
CASC9 has its expression controlled by NFE2L2 [PMID 35913601].
CASC9 is affected by N-acetyl-L-cysteine [PMID 35913601]; aflatoxin B1 [PMID 30157460]; benzo[a]pyrene [PMID 32234424]; benzo[e]pyrene [PMID 30157460]; gemcitabine [PMID 35913601]; hydrogen peroxide [PMID 35913601]; methapyrilene [PMID 30157460]; propofol [PMID 35238236].